Automatic matches of the figure's words to Homo sapiens gene names (unchecked): ACACA, BCL2A1, TMED7, LINC01194, MSX2

Caption: Synthesis pathways of β-carotene and fatty acids in the engineered Yarrowia lipolytica.
Paper: Enhanced β-carotene production in Yarrowia lipolytica through the metabolic and fermentation engineering. Yiwen Jing, et al. J Ind Microbiol Biotechnol. 2023;50(1). PMC10124129, F1g
Pathway figure: Synthesis pathways of Beta-carotene and fatty acids in the engineered Yarrowia lipolytica
